A human disease entry

## Genes
- (3MC1) MASP1 (MBL associated serine protease 1)
- (3MC2) COLEC11 (collectin subfamily member 11)
- (3MC3) COLEC10 (collectin subfamily member 10)

## Pathways
- Complement and coagulation cascades (hsa04610)

## Networks
- Complement cascade (nt06513)

Name of this disease: 3MC syndrome
KEGG disease H01887
Also called: Malpuech-Michels-Mingarelli-Carnevale syndrome
Category: Congenital malformation

3MC syndrome is an autosomal recessive heterogeneous disorder with features linked to developmental abnormalities. Patients with 3MC syndrome may exhibit a spectrum of developmental features, including developmental delay, growth and mental retardation, and characteristic facial dysmorphism, such as hypertelorism, telecanthus, blepharophimosis, blepharoptosis, and epicanthus inversus. 3MC syndrome was originally described as four separate disorders: Malpuech syndrome, Carnevale syndrome, Michels syndrome, and Mingarelli syndrome. There is considerable overlap between them, which have similarities in facial appearance, leading to the suggestion that they should all be considered part of the same phenotypic spectrum known as 3MC syndrome. Mutations in lectin complement pathway genes have been reported to cause 3MC syndrome.

## Classification
- Human diseases in ICD-11 classification > 20 Developmental anomalies > Multiple developmental anomalies or syndromes > LD2F  Syndromes with multiple structural anomalies, without predominant body system involvement
- Pathway-based classification of diseases > Immune system > nt06513  Complement cascade

## Cross-references
- ICD-11: LD2F.1Y
- MeSH: C535704 C537738 C535586
- OMIM: 257920 265050 248340

## References
- Mingarelli R et al. Two sisters with a syndrome of ocular, skeletal, and abdominal abnormalities (OSA syndrome). J Med Genet 33:884-6 (1996) PMID:8933348
- Titomanlio L et al. Michels syndrome, Carnevale syndrome, OSA syndrome, and Malpuech syndrome: variable expression of a single disorder (3MC syndrome)? Am J Med Genet A 137A:332-5 (2005) doi:10.1002/ajmg.a.30878
- Rooryck C et al. Mutations in lectin complement pathway genes COLEC11 and MASP1 cause 3MC syndrome. Nat Genet 43:197-203 (2011) PMID:21258343 [MASP1 COLEC11]
- Munye MM et al. COLEC10 is mutated in 3MC patients and regulates early craniofacial development. PLoS Genet 13:e1006679 (2017) PMID:28301481 [COLEC10]
